MNXR190690: Tetrahydrodipicolinate acetyltransferase

Reaction: acetyl-CoA (MNXM1104266) + (S)-2,3,4,5-tetrahydrodipicolinate (MNXM480) + H2O (WATER) = L-2-acetamido-6-oxoheptanedioate (MNXM1872) + CoA (MNXM727276)
Mass and charge balanced.
Compounds:
- acetyl-CoA (MNXM1104266; chebi:57288), C23H34N7O17P3S, charge -4, SMILES CC(=O)SCCNC(=O)CCNC(=O)[C@H](O)C(C)(C)COP(=O)([O-])OP(=O)([O-])OC[C@H]1O[C@@H](N2C=NC3=C2N=CN=C3N)[C@H](O)[C@@H]1OP(=O)([O-])[O-]
- (S)-2,3,4,5-tetrahydrodipicolinate (MNXM480; chebi:16845), C7H7NO4, charge -2, SMILES O=C([O-])C1=N[C@H](C(=O)[O-])CCC1
- H2O (WATER; mnx:WATER), H2O, charge 0, SMILES [H]O[H]
- L-2-acetamido-6-oxoheptanedioate (MNXM1872; chebi:58117), C9H11NO6, charge -2, SMILES CC(=O)N[C@@H](CCCC(=O)C(=O)[O-])C(=O)[O-]
- CoA (MNXM727276; chebi:57287), C21H32N7O16P3S, charge -4, SMILES CC(C)(COP(=O)([O-])OP(=O)([O-])OC[C@H]1O[C@@H](N2C=NC3=C2N=CN=C3N)[C@H](O)[C@@H]1OP(=O)([O-])[O-])[C@@H](O)C(=O)NCCC(=O)NCCS
EC numbers: 2.3.1.-; 2.3.1.89 (tetrahydrodipicolinate N-acetyltransferase)

The same reaction in each source database:
- BiGG APATi (Tetrahydrodipicolinate acetyltransferase): Coenzyme A + N Acetyl L 2 amino 6 oxopimelate C9H11NO6 = Acetyl-CoA + H2O H2O + 2,3,4,5-Tetrahydrodipicolinate
- BiGG THPAT (L-2,3,4,5-tetrahydrodipicolinate N2-acetyltransferase): Coenzyme A + N-Acetyl-L-2-amino-6-oxopimelate = Acetyl-CoA + H2O H2O + 2,3,4,5-Tetrahydrodipicolinate
- KEGG R04364 (acetyl-CoA:L-2,3,4,5-tetrahydrodipicolinate N2-acetyltransferase): 2,3,4,5-Tetrahydrodipicolinate + Acetyl-CoA + H2O <=> N-Acetyl-L-2-amino-6-oxopimelate + CoA
- MetaCyc 2.3.1.89-RXN: acetyl-CoA + (S)-2,3,4,5-tetrahydrodipicolinate + H2O => coenzyme A + L-2-acetamido-6-oxoheptanedioate
- Rhea 13085: (S)-2,3,4,5-tetrahydrodipicolinate + acetyl-CoA + H2O = L-2-acetamido-6-oxoheptanedioate + CoA
- ModelSEED rxn03030 (Acetyl-CoA:L-2,3,4,5-tetrahydrodipicolinate N2-acetyltransferase; R04364; Tetrahydrodipicolinate acetyltransferase; acetyl-CoA:(S)-2,3,4,5-tetrahydropyridine-2,6-dicarboxylate 2-N-acetyltransferase; acetyl-CoA:(S)-2,3,4,5-tetrahydropyridine-2,6-dicarboxylate N2-acetyltransferase; acetyl-CoA:L-2,3,4,5-tetrahydrodipicolinate N2-acetyltransferase; tetrahydrodipicolinate N-acetyltransferase; tetrahydrodipicolinate acetylase; tetrahydrodipicolinate:acetyl-CoA acetyltransferase): H2O + Acetyl-CoA + tetrahydrodipicolinate = CoA + L-2-Acetamido-6-oxopimelate
- VMH APAT: Water + 2,3,4,5-Tetrahydrodipicolinate + Acetyl-CoA => Coenzyme A + N_Acetyl_L_2_amino_6_oxopimelate
